Glutathione Metabolism
Source: PathBank, through Pathway Commons. Organism: Homo sapiens.
Pathway Commons derived these pairs by rule from the database's reactions. Any PMIDs belong to those reactions, and may not test the pair.

Network:
ANPEP catalyses a step that precedes the step catalysed by GCLC, GCLM [PMID 12675513].
CASP7 catalyses a step that precedes the step catalysed by GCLC, GCLM.
Each of GCLC, GCLM catalyses a step that precedes the step catalysed by GGCT [PMID 7826375, 9675072, 17932939, 18515354]; GSS [PMID 447639, 7646467, 7826375, 8896573, 9675072, 10369661 and 1 more].
GGCT catalyses a step that precedes the step catalysed by GCLC, GCLM [PMID 10515893, 10733484, 12663448, 17932939, 18515354]; OPLAH [PMID 2570694, 9516961, 9751079, 17932939, 18515354, 21651516 and 1 more].
GGT6 catalyses a step that precedes the step catalysed by ANPEP, CASP7; GCLC, GCLM [PMID 9080, 19463, 2573352, 7826375, 8813074, 9675072 and 7 more].
GSS catalyses a step that precedes the step catalysed by GPX1 [PMID 807573, 2501828, 3457020, 5549561, 6816802, 7646467 and 9 more].
GSTO2 catalyses a step that precedes the step catalysed by GGT6.
OPLAH catalyses a step that precedes the step catalysed by GCLC, GCLM [PMID 7826375, 9516961, 9675072, 9751079, 10515893, 10733484 and 3 more].
Each of S-(methyl)glutathione, L-alanine is consumed under control of GGT6.
Each of ATP, L-glutamic acid, L-cysteine is consumed under control of GCLC, GCLM.
glycine is consumed under control of GSS.
hydrogen peroxide is consumed under control of GPX1 [PMID 807573, 3457020, 5549561, 8204670, 8428933, 10833429 and 10 more].
glutathione is consumed under control of GGT6 [PMID 9080, 19463, 2573352, 8813074, 17924658, 18357469 and 2 more]; GPX1 [PMID 10833429, 10919671, 12398934, 12829378, 23152058, 25047527]; GSR, GSTO2.
L-gamma-glutamyl-L-cysteine is consumed under control of GGCT, GSS.
glutathione disulfide is consumed under control of GSR.
5-oxo-L-proline is consumed under control of OPLAH.
bromomethane is consumed under control of GSTO2.
L-cysteinylglycine is consumed under control of ANPEP [PMID 6126478, 12675513]; CASP7.
gamma-Glu-Ala is consumed under control of GGCT [PMID 2570694].
Each of S-(methyl)glutathione, 5-oxo-L-proline is used to produce L-glutamic acid.
Each of ATP, L-glutamic acid, L-cysteine is used to produce ADP, L-gamma-glutamyl-L-cysteine, phosphoric acid.
Each of glycine, glutathione disulfide is used to produce glutathione.
hydrogen peroxide is used to produce glutathione disulfide.
glutathione is used to produce L-cysteinylglycine, S-(methyl)glutathione, gamma-Glu-Ala, glutathione disulfide, hydrogen bromide.
L-alanine is used to produce L-cysteinylglycine [PMID 7892271]; gamma-Glu-Ala.
L-gamma-glutamyl-L-cysteine is used to produce 5-oxo-L-proline, L-cysteine, glutathione.
bromomethane is used to produce S-(methyl)glutathione, hydrogen bromide.
L-cysteinylglycine is used to produce L-cysteine, glycine [PMID 6126478, 12675513].
gamma-Glu-Ala is used to produce 5-oxo-L-proline, L-alanine.
ANPEP controls production of L-cysteine, glycine [PMID 6126478, 12675513].
CASP7 controls production of L-cysteine, glycine.
Each of GCLC, GCLM controls production of ADP, L-gamma-glutamyl-L-cysteine, phosphoric acid.
GGCT controls production of L-alanine [PMID 2570694]; 5-oxo-L-proline, L-cysteine.
GGT6 controls production of L-cysteinylglycine, L-glutamic acid, gamma-Glu-Ala.
GPX1 controls production of glutathione disulfide.
GSR controls production of glutathione [PMID 18638483]; glutathione disulfide.
GSS controls production of glutathione [PMID 18487201].
GSTO2 controls production of S-(methyl)glutathione, hydrogen bromide.
OPLAH controls production of L-glutamic acid.
ATP reacts with L-cysteine, L-glutamic acid.
glycine reacts with L-gamma-glutamyl-L-cysteine.
L-glutamic acid reacts with L-cysteine.
hydrogen peroxide reacts with glutathione [PMID 3619451, 3693360, 9639555, 10833429, 10919671, 12398934 and 5 more].
glutathione reacts with L-alanine, bromomethane.
Found in complexes with one another: GCLC, GCLM [PMID 9675072, 9841880, 14681455, 21657237].

Genes (11): ANPEP, CASP7, GCLC, GCLM, GGCT, GGT6, GPX1, GSR, GSS, GSTO2, OPLAH
Small molecules (17): 5-oxo-L-proline; ADP; ATP; L-alanine; L-cysteine; L-cysteinylglycine; L-gamma-glutamyl-L-cysteine; L-glutamic acid; S-(methyl)glutathione; bromomethane; gamma-Glu-Ala; glutathione; glutathione disulfide; glycine; hydrogen bromide; hydrogen peroxide; phosphoric acid